YAP1 regulon (part 3 of 10)
Saccharomyces cerevisiae S288c, YEASTRACT+

Systematic name: YML007W
Product: DNA-binding transcription factor YAP1
Targets: 6380 genes: 751 with DNA binding evidence, 6356 with expression evidence, 727 with both
Sign: positive means that the factor raises the gene's expression

ERJ5, IRC6, RET2, FZF1, RTG2, ZIP2, GUS1, ANK1, DOC1, CSE1, YGL230C, SHE10, MCM6, YGL199C, MDS3, HOS2, IME4, YGL182C, ATG1, MPT5, RRT6, ROG1, FLC3, YGL114W, USE1,
TOS8, PAN2, NBP35, ERV14, YGL042C, YGL034C, AGA2, RPL30, MPO1, PMA1, PMC1, SEC9, YGR011W, UGA1, RPL26B, ACB1, YGR039W, MUP1, LST7, SPR3, COX18, YGR067C, YGR069W, SMD1, TOM20,
PCP1, CLB6, CYS4, CHO2, TRX2, MES1, YGR266W, FOL2, COS6, MUP3, AIM17, OPI1, SOD2, RPN1, DAP2, YHI9, SRB2, YHR049C-A, YHR054C, YHR095W, TRR2, UBA4, NSG1, SPS100, STB5,
OYE2, GND1, KOG1, IKI1, ERG9, CTF8, AIM18, AIM46, SCH9, IMA3, CSS1, YIL168W, SDL1, RRD1, SSL2, CCT2, KGD1, HIS5, SEC24, THS1, RPN2, CFD1, DAL3, GTT1, YPS6,
YIR043C, TOH1, SFH5, CCT7, GSH1, LSB6, RNR2, CCT3, CCT8, SSC1, TAH11, CYC1, CCT5, ARP3, JSN1, RPL43B, URA8, SOD1, ADO1, CPA2, RSM7, STE24, IBA57, MET5, AAD10,
UBA1, FAT3, SDH1, APL2, YPK1, SSH4, SRP21, OAC1, YKL118W, APE1, PSG1, AAN1, LHS1, OSI1, YKL070W, MMO1, PHD1, NFU1, PTM1, VPS1, SPC34, FMP46, UTP30, OAF3, CCP1,
YKR070W, NUP133, SIR1, VBA5, YLL067C, YLL066C, MMP1, YLL056C, ATG10, RRT7, HSP104, SSA2, SSL1, IZH3, RPL10, YLR076C, FMP25, YLR162W, MAS1, IDP2, SEC13, RCK2, SSP120, GSY2, HSP60,
LCB5, YPT6, DCS1, CTS1, YLR297W, ECM38, HRI1, MET17, STE11, REH1, SFP1, VIP1, RPN13, YLR460C, YML131W, ERO1, MSC1, ERG13, TUB3, ATR1, PRE8, TCB3, POB3, GSF2, NDC1,
USA1, TSA1, YOX1, YAP1, MIX17, YMR027W, CCS1, ARA2, NAM7, YMR084W, YTA12, YMR090W, AIP1, MYO5, MGR3, RIM11, MLH1, ALD3, DDR48, YMR173W-A, MMT1, SSO2, TOM40, SCJ1, YMR265C,
RSN1, LIP1, ATM1, ADH6, AAD14, RFA2, CUS2, YNL285W, YIF1, LTO1, NAR1, URE2, RRG9, VID27, SSB2, YNL208W, YNL190W, TDA7, YGP1, NSG2, YNL143C, SRV2, NAM9, FPR1, YNL134C,
CPT1, DBP2, TCB2, MKT1, END3, LAT1, NCE103, ARE2, ZNG1, SSK2, PPG1, ABZ1, YNR068C, BSC5, PAU6, AAD15, BDS1, GRE2, YOL150C, DCP1, CTR9, VPS68, MCH4, RRI2, MSN1,
PKH2, YOL099C, SDD3, ATG19, ARG1, GSH2, RRT8, GAS5, YAP7, RTS1, ASE1, UBP2, ADE2, EFT1, YRR1, HEM15, BFR1, DED1, ISU2, HER1, WTM1, SRL1, TRE2, RPN8, VPH1,
ALA1, REV1, PRT1, ALD4, HSP82, TPK2, AFT2, OYE3, PEP4, GLR1, HTC1, ALD6, GRX5, KTR6, RQC2, YME1, TAH18, ROX1, ISA2, SUA7, RPN7, YLH47, ASN1, GPH1, SGV1,
NUT2, JIP5, BET2, PRP4, DPM1, GDB1, ARR3, YPR202W, FLC2, PTA1, CYC3, FUN12, PMT2, PSK1, NTG1, NUP60, SWD1, RFA1, PRM9, YAT1, YBL113C, YBL112C, YBL111C, MIX23, PKC1,
SEA4, ECM21, ATP1, ATG8, ILS1, SSA3, YBL070C, AST1, UBP13, PRX1, KIP1, SKT5, ECM13, RIB1, PET9, PIM1, SCT1, SLA1, NTH2, COQ1, RCR1, DSF2, FLR1, HHF1, IPP1,
YBR012C, OLA1, ETR1, CDS1, HMT1, PDX3, CSG2, ATP3, FAT1, QDR3, TCM62, GIP1, ZTA1, FMP23, REB1, YBR053C, YRO2, MRX18, AKL1, YBR071W, YBR075W, RPG1, SPT7, MIS1, IST2,
IKS1, UBX6, SDH9, MHP1, KAR2, BET4, MAD2, YPR204W, YAR009C, YCL019W, LYS20, LYS21, YML039W, YMR045C, YFL013W-A

Microarray analysis - WT vs TF Deletion (indirect evidence; Thorsen 2007, PMID 17327492). Strain W303-1A. Condition: Grown in minimal YNB medium (0.67% yeast nitrogen base) supplemented with auxotrophic requirements and 2% glucose at 30°C. Exponentially growing cells exposed to 1.0 mM sodium arsenite. Transcription factor gene deletion. Genes negatively regulated (515):
CNS1, ICS2, AMN1, YSY6, UBS1, SSE2, MCM7, YBR206W, FTH1, DUR12, YBR209W, MET8, SRB6, TRS20, DUG2, PAU24, COS2, APA1, YCL046W, SRD1, FMP45, GDH2, NOP6, YDL211C, UGX2,
EXP1, STP4, YDL032W, YDL026W, YDL023C, GPM2, GCV1, YDR102C, YDR114C, CPR1, RPA14, SAC3, ACL4, CWC15, HSP42, YDR203W, EBS1, MSS4, YDR209C, CPP2, AHA1, ADR1, MET32, RMD5, YDR262W,
YDR278C, YDR290W, GPI11, CPR5, MRP1, PAL1, YPS7, UTP5, IZH1, EMI2, YDR544C, YEL045C, IES6, GCN4, TIR1, FAA2, CHZ1, FIR1, ARB1, PHM8, MXR1, ACA1, RPL34A, PET117, RGI1,
VTC1, SHC1, UBC6, SPI1, BEM2, PES4, PTR3, RMD8, HXK1, HFM1, YGL204C, KEX1, TOS3, YGL159W, RCK1, ARI1, AMS1, CDC43, NSA1, RMD9, SCY1, ALG2, PUS2, PKP2, YGL039W,
PNC1, CAX4, PDC6, NNF2, UTP22, VAS1, ESP1, PEX4, LSB1, TPO2, YGR139W, CBF2, THI4, ECL1, RTS3, YGR182C, TDH3, ADE3, MVB12, SER2, AMA1, BNS1, NAS6, SPG1, SOL4,
ENO1, RAD2, CWC22, PXR1, YOR1, YHL042W, GUT1, ECM29, OCA5, WSC4, FSH1, CUP1-1, CUP1-2, RSC30, VMA22, PPE1, NMD2, YHR112C, LSM12, NDT80, YHR125W, ANS1, FUR1, YHR130C, SPL2,
PRP8, MTG2, NMD3, SPC97, ENO2, YHR214W, YHR214W-A, PHO12, IMD2, SOA1, TPM2, TMA108, OM45, YIL092W, UTP25, ICE2, YIL089W, AIM19, YIL086C, VHR1, GPP1, RPL34B, MET30, PKP1, APQ12,
IST3, EGH1, MSL1, DAL2, NUC1, LAA1, NCE101, RCY1, CDC6, YJL182C, QCR8, JJJ2, PIR5, CIS3, FAR1, SSY5, ROQ1, YJL120W, YJL118W, NCA3, MDV1, GZF3, UTP10, YJL107C, TDH2,
BNA1, GEA1, DMO1, RPS5, ENT3, RSF2, YJR128W, TOR2, PTK1, PEX1, HYM1, YKL177W, PIR3, RCN1, RSM22, YKL153W, GPM1, NNR2, YKL131W, YKL111C, HAP4, SEG2, YKL102C, CWP1, RRP14,
YKL066W, MSN4, FBA1, LAC1, RPL14A, MET14, YKR012C, VPS51, ALY1, NTR2, RQT4, DBP7, RPC37, GCN3, UIP5, AIM29, ESL2, YLL065W, PAU18, AYT1, BPT1, EMC6, PSR1, RSC58, AFB1,
PDC1, STU2, FRE8, MLO50, FCF2, NRS1, SHM2, ALT1, GEP5, YLR101C, TIS11, RKM5, NHA1, SLS1, YLR140W, RRN5, DPH6, CBF5, YLR179C, YLR184W, RPL37A, SKG3, ATG26, NCW2, HMX1,
IFH1, ADY4, YLR232W, TOP3, YLR235C, YLR236C, LIP2, YLR257W, YLR279W, YLR280C, RSO55, YLR282C, PUT7, NNT1, YLR326W, REC102, JIP3, TAL1, ILV5, YLR374C, ATG17, TDA5, YLR428C, IMD3, COX14,
PHO84, TSL1, TAF13, YML096W, RAD10, UTP14, AIM33, SMA2, CYB2, SUR7, AIM32, RSE1, PRM6, PRP39, RAD33, MRPL39, YMR007W, PLB1, ADI1, YMR031W-A, FAR3, YMR052C-A, STB2, AAC1, ARG7,
ISF1, SNZ1, ASC1, GAT2, RPL13B, FDO1, LDO45, YMR187C, GCV2, GYL1, MRPL24, YMR193C-A, ICY1, PFK2, CEF1, RNH1, RNT1, CUS1, HOR7, SAP30, GPI12, RIT1, NGL2, DSS1, ADH2,
YMR320W, YMR324C, YMR326C, YRF1-6, YNL337W, DDI2, PUS4, MID1, BSC4, CWC25, SUI1, YNL195C, YNL194C, DUG3, MFA2, PHO23, TPM1, COG5, SNI445, SLM2, YNL046W, YNL028W, RLP7, ATO2, YNR014W,
RCF2, DBP6, MRX15, AGA1, TRM112, YNR048W, LYS9, YOL160W, SPO21, ADH1, RIB2, INP54, TOS7, IRC10, MDM12, CSI2, TOM6, STD1, YOR053W, YOR055W, CMR2, RKI1, TRS33, SIA1, RUP1,
YOR139C, ARP8, LSC1, THI80, PNO1, MPC54, SYC1, YOR186W, IES4, ULS1, WTM2, MKK1, KIN4, RPL33B, IRC13, DFR1, YOR238W, YOR282W, YOR283W, HUA2, RRP36, MCH5, YOR333C, YOR338W, TYE7,
AMF1, YOR379C, PBI1, ATP15, SSO1, NEW1, GRE1, SAR1, YPL216W, TCO89, CBC2, CUP9, TRE1, NIP100, DAP1, MRX4, ATG29, COX11, SPO19, TAF14, TBF1, HHO1, NAN1, YPL102C, SSU1,
RPS6A, YPL088W, ELP3, SEC16, BRO1, MOT1, RPS9A, YPL080C, RPL21B, ISM1, MET31, PMA2, YFS1, GLN1, ERV2, YPR039W, PUF2, VPS69, YPR123C, MEP3, LOA1, YPR142C, YPR147C, NCE102, PIN3,
CUR1, YAL045C, CDC19, SSA1, YAL004W, EFB1, VPS8, YAR030C, FLO1, YAR061W, YAR062W, YAR064W, YAR070C, HOI1, YBL062W, APL3, STU1, CPP1, GAL7, ORC2, TIP1, YJL070C, YJL064W, LAS21, NUP82,
YHC3, TDH1, YLL017W, SDC25, YPL276W, YAR010C, YIL082W-A, YJR028W, YJR026W, YML045W, YML040W, YBL005W-A, YBR012W-B, YMR051C, YLR434C

Microarray analysis - WT vs TF Deletion (indirect evidence; Salin 2008, PMID 18627600). Strain BY4742. Condition: Grown in YPD medium at 30 ºC to and A600 of 0.5. Transcription factor gene deletion. Genes positively regulated (2372):
PAU8, SEO1, YAL065C, YAL064W, FLO9, YBR089W, PHO3, YBR096W, EXO84, VID24, SND3, IML3, CMD1, YBR113W, CBP6, MRPL36, YBR124W, TPS1, VMA2, ATG14, AGP2, YBR134W, CKS1, YBR138C, ATG42,
IRA1, BMT2, SUP45, MRPS9, RTC2, TBS1, RPB5, CNS1, AMN1, UMP1, SWD3, FZO1, YPC1, MBA1, NTC20, RPS9B, YBR190W, RPL21A, RIM2, AIM4, MSI1, YBR197C, MCM7, ERV15, AME1,
YBP1, PYC2, PDB1, YBR225W, YBR226C, OM14, SWC5, YBR232C, DAD3, ABD1, PRP5, THI2, YBR242W, ALG7, ENP1, HIS7, DUT1, TRS20, MTC4, RCF3, RIB5, POP4, SHM1, SDH8, EFM2,
SAF1, DUG2, SSH1, YBR284W, BSD2, CTP1, PCA1, PHO89, MAL33, YBR300C, PAU24, YCL068C, HMLALPHA2, YCL065W, KRR1, FYV5, MIC10, KAR4, SPB1, PBN1, POF1, PDI1, YCL041C, YCL042W, GLK1,
GFD2, LSB5, YCL023C, ILV6, STP22, PGS1, YCL002C, YCL001W-A, YCL001W-B, CDC10, YCP4, YCR006C, SAT4, ADP1, PGK1, RBP95, MAK31, YCR023C, PMP1, NPP1, FEN2, RPS14A, SNT1, ELO2, RRP43,
BUD5, MATALPHA2, YCR041W, TAF2, PER1, IMG1, BUD23, YCR049C, ARE1, RSC6, THR4, YIH1, BUD31, ATG15, CPR4, RSA4, PAT1, PTC6, SRB8, CDC50, HMRA2, YCR101C, YCR102C, ADH7, AAD3,
YDL247W-A, MPH2, YDL241W, AIM6, MFG1, WHI4, RRI1, NOP6, SHR3, YDL211C, NHP2, GLE1, YCX1, ACK1, ASF2, SNF3, RPL35A, RBS1, YDL185C-A, VMA1, RPL41A, INH1, DLD1, GLT1, SFA1,
NRP1, YDL159W-A, YDL158C, DMO2, CLB3, NOP14, LDB17, COP1, CRD1, RGT2, RPL35B, PPH21, STF1, RPP1B, EXP1, HEM25, YDL118W, CYK3, NUP84, IWR1, TRM3, TMA17, YDL109C, KIN28, QRI7,
QRI1, GET3, PMT1, YDL094C, SRP14, LUC7, YDL085C-A, RPS16B, THI3, MRK1, MDH3, RXT3, RPL31A, BRE1, BDF2, YDL068W, SYO1, YDL062W, RAD59, STP4, SIT4, FAD1, MTF2, PRP11, SIR2,
YDL041W, YDL038C, GPR1, DBP10, ARP2, MRX9, RTK1, DIA3, OSH2, YDL011C, APC11, RPT2, PTC1, MED2, ATP16, NHP10, NTH1, YRB1, SOK1, YDR010C, PSF1, YDR015C, DAD1, KCS1, GCV1,
RPS11A, REG1, LYS14, YDR034C-A, ARO3, KRS1, ENA2, NRG1, BAP3, YDR048C, DET1, DBF4, CDC34, LCB2, RRG1, OCA6, DOS2, DOA4, PAA1, IPT1, TPS2, SHU2, PET100, TFB5, AFR1,
SSS1, RRP1, SLU7, VTC5, YDR094W, MSH6, GRX3, BMH2, YDR102C, STE5, TRS85, MRX14, TMA64, APC4, VBA4, TRM1, MTC5, YDR133C, CCW22, SAN1, MKC7, SWI5, CTH1, GIR2, RPA14,
YDR157W, HOM2, SAC3, ACL4, SEC1, TRM82, HSP42, RSM24, CDC1, SND1, RVB1, CBS2, YDR199W, COQ4, EBS1, UME6, MSS4, CPP2, TCP1, AHA1, ADR1, RAD9, YDR220C, GTB1, YDR222W,
HTA1, ADK1, SIR4, RTN1, LYS4, PRP42, FMN1, SNU56, AMD2, PRP28, PEX5, MNN10, TRS23, RKM4, YAP6, YDR262W, AKR1, PEX10, GLO2, YDR274C, RNH202, INM2, NSE3, HRQ1, SRP101,
HDA2, MHR1, SUR2, ATP5, RSC3, CPR5, HNT2, GIC2, HIM1, PEP7, PEX3, UBX5, GPI8, MRX8, YDR338C, YDR340W, HXT7, HXT3, MRP1, ATP22, TRR1, YDR355C, CNL1, GGA1, TFC6,
ESC2, CDC40, ESF1, MOR1, KEI1, CTS2, BCS1, ARH1, LSM6, ARO10, YRA1, COI1, EFT2, SAC7, SPT3, SHE9, RPT3, SXM1, NCB2, HPT1, YDR401W, MRP20, SIZ1, DFM1, RRP17,
YDR413C, ERD1, YDR417C, ARO80, DYN2, SNX41, BNA7, TIF35, CYM1, YDR431W, NPL3, YDR433W, GPI17, PPM1, PPZ2, GPI19, THI74, LRS4, YDR442W, ADA2, UTP6, RPS18A, PPN1, YDR455C, TOM1,
PFA5, TFB3, MRPL28, SPP41, TRS31, PRP3, JIP4, PHO8, CWC21, VPS52, VPS60, IZH1, MZM1, RSM28, VPS3, ITR1, RPL37B, LPP1, GIN4, YDR509W, YDR514C, EMI2, URC2, AGE1, RBA50,
APA2, CAB1, HSP31, YDR535C, STL1, PAD1, IRC4, PAU10, YEL077C, YEL075W-A, YEL075C, YEL074W, RMD6, DSF1, YEL067C, HPA3, SIT1, CAN1, CIN8, PRB1, HAT2, POL5, RPL12A, AFG1, TCA17,
FRD1, YEL045C, GTA1, GDA1, UTR2, UTR4, RAD23, UTR5, HYP2, MCM3, SPF1, BUD16, YEL028W, RIP1, GEA2, URA3, PXP1, PMP2, GTT3, MIT1, YEA6, PMI40, PAC2, SEC3, NTF2,
YER010C, TIR1, PRE1, BUD25, BIM1, SPC25, RPN3, PRO3, GCD11, MIG3, YPT31, FIR1, YER034W, EDC2, PHM8, HVG1, YEN1, SAH1, MEI4, ACA1, SPO73, SAP1, CAJ1, TPA1, RSM18,
FCY2, HMF1, PET117, FCY22, ICL1, RRT13, ALD5, YOS1, PTP3, AIM9, UTP7, YER084W, TRP2, IES5, YER097W, PRS2, RPS8B, NUP157, MAM1, FLO8, BOI2, SPR6, SLX8, SHO1, AVT6,
YER119C-A, NSA2, LCP5, VFA1, GLC7, YER135C, EMP65, COX15, MAG1, DDI1, SCC4, YER152C, PET122, MYG1, YER158C, BUR6, RAD4, CHD1, BCK2, ECM32, PDA1, DMC1, ISC10, FMP10, FAU1,
PUG1, YER189W, YFL068W, YFL067W, YFL066C, YFL064C, DDI3, AAD16, FMP32, OTU1, LAM5, FET5, TUB2, RPO41, RPL22B, YFL032W, FRS2, YFL019C, GNA1, MDJ1, HSP12, YFL012W-A, YFL012W, AUA1, WWM1,
SEC4, SPB4, DEG1, NIC96, RPN11, UBP6, YFR012W-A, GSY1, YFR018C, ROG3, HIS2, ECO1, MET10, PHO4, YFR035C, CDC26, IRC5, OSW7, ERJ5, DUG1, RMD8, PRE4, RPN12, HXK1, YFR054C,
YGL260W, FZF1, RTG2, ZIP2, BRR6, RAI1, GUS1, DOC1, CSE1, HAP2, MTO1, TAN1, SAP4, MTC3, BOL2, MDM34, YGL218W, CLG1, YGL214W, SKI8, NCS6, YPT32, MIG2, SIP2, POX1,
KEX1, YGL199C, YIP4, DSD1, YGL188C, COX4, YGL185C, STR3, MND1, YGL182C, YGL177W, YGL176C, XRN1, ROK1, SPO74, RAD54, SUT1, YIP5, YGL159W, RCK1, AMS1, LYS5, YGL152C, NUT1, INO80,
RPL9A, RRT6, TIP20, GPI10, MRM2, RPL1B, PCL10, YGL132W, SNT2, CWC23, MET13, RPS2, GPG1, PRP43, CDC20, TAF6, NSA1, YGL109W, YGL108C, MLC1, PAN2, NUP145, MAD1, MPC1, HNM1,
RPL7A, YGL072C, AFT1, YGL069C, PYC1, RAD6, GEP7, TIF4632, DST1, YGL041C, HEM2, PNC1, VIR1, HOP2, SCW11, STT3, ALK1, CKB1, BIL2, PUF4, SCL1, MPO1, PMA1, RPN14, ERG26,
TFG2, PRP18, MCY1, YGR016W, DPC29, THG1, YGR025W, YGR026W, ERV1, POP6, RPL26B, YGR035C, CAX4, ACB1, YGR039W, NQM1, YGR045C, TAM41, SCM4, YGR051C, MCO32, SPR3, ADE6, COX18, SPT4,
YGR064W, GID10, YGR073C, SMD1, PEX8, PAC10, SLX9, GCD2, RPL11B, PIL1, PDC6, CTT1, NNF2, UTP22, ASK10, PCP1, CLB6, SHY1, YGR115C, SPT6, YGR117C, NUP57, COG2, YGR126W, YGR127W,
PHB1, CAF130, LSB1, YGR137W, CBF2, VPS62, BTN2, THI4, YGR151C, CYS4, PTI1, NSR1, YGR160W, RTS3, TIF4631, GTR2, YIP1, CBP4, YGR176W, ATF2, OKP1, UBR1, HGH1, BUB1, YGR190C,
SNG1, PMT6, YGR201C, PCT1, YCH1, MVB12, TRX2, SLI1, RTA1, RPS0A, GPI1, CCH1, AMA1, YGR226C, DIE2, SMI1, YHB1, SPG1, YGR237C, YAP1802, MPC3, LSC2, SDA1, BRF1, CPD1,
MGA1, RIE1, NOP19, ENO1, TNA1, SAY1, MES1, EFG1, TAF1, RNH70, CWC22, PXR1, YOR1, UPA1, BIO2, IMA1, YGR290W, MAL12, YGR293C, PAU12, YHL049C, COS8, PAU13, ECM34, ARN1,
GOS1, ECM29, RIM101, RIM4, AIM17, YLF2, PRS3, STE20, YHL005C, MRP4, ERG11, SOD2, TDA3, DIA4, VPS29, SPO13, YSC83, DED81, YHR020W, ECM12, MAS2, YHI9, PUT2, BCD1, DDE1,
INM1, YHK8, CIC1, CUP1-1, CUP1-2, RSC30, CPR2, VMA22, RPP1, HTD2, DYS1, ERG7, NMD2, YHR078W, KSP1, SAM35, STE12, IPI1, RTC3, YNG2, HXT4, HXT1, YHR095W, HXT5, TRA1,
GEP4, KIC1, ERP5, UBA4, YHR112C, COX23, ORC6, MSH1, CIA2, ANS1, YHS7, FUR1, ARP1, YHR131C, SPL2, YHR138C, SPS100, YHR140W, CHS7, IMP3, PEX28, RTT107, REC104, PEX18, MPC2,
PRP8, CDC23, NMD3, FMO1, OYE2, SVP26, GND1, SSP1, PFS1, KOG1, IKI1, GPI16, PTH1, CTF8, LNP1, MDM31, NVJ1, AIM18, MNL1, SCH9, SKN7, CRG1, YHR210C, FLO5, YHR212C,
YHR213W, YHR214W, YHR214W-A, PHO12, IMD2, YHR217C, YHR218W, PAU14, YIL174W, IMA3, YIL163C, POT1, COA1, UBP7, GUT2, RRD1, RPL40A, SLN1, ATG32, PAN6, SSL2, VHS2, RPL16A, ASG1, STH1,
POG1, RPI1, HIS5, SEC24, YIL108W, MOB1, SHQ1, DPH1, YIL102C, XBP1, UTP25, ICE2, AIM19, SDS3, CAB2, AIR1, RPN2, SPO22, MAM33, YIL067C, RNR3, FIS1, EFM4, YRB2, ARC15,
YIL059C, VHR1, MMF1, NEO1, SYG1, APQ12, TED1, CST6, YIL028W, RPB3, HIS6, RPL2B, MNT3, FAA3, YIA6, YIL001W, SGN1, MPH1, DJP1, MSL1, YIR020W-A, MRS1, DAL81, MND2, YVH1,
DAL1, DAL2, DAL7, DAL3, YPS6, PAU15, IMA4, HXT8, OPT1, PEX2, YJL206C, YJL202C, UBP12, RPS14B, RPS22A, MNN5, ATP12, PFD1, ATG27, RPL17B, SWI3, YJL175W, KRE9, HAL5, TPK1,
YJL163C, JJJ2, FMP33, HSP150, CIS3, YJL156W-A, DAS1, RPA34, SFH5, ROQ1, TIM17, RPB4, TIF2, GLG2, RPS21B, LCB3, YJL127W-A, SPT10, ALB1, YJL120W, YJL118W, MDV1, CCT7, UTP10, YJL107C,
PAM16, PHS1, MRPL49, YJL027C, RRN7, YJL022W, BBC1, MAD3, RPC17, NOP9, CTK2, COX16, AVT1, MPP10, SUI2, MHO1, MET3, SPC1, GPI14, ILV3, YJR018W, MDE1, RBH2, GEA1, GEF1,
URB2, TAH11, ANB1, CYC1, ISY1, RAD7, CBF1, MNN14, NTA1, RPA12, CCT5, ARP3, YAE1, RFC2, MIR1, YJR084W, STE18, YJR096W, YUH1, AIM25, VPS25, ADO1, CPA2, YMR1, PXP2,
NNF1, YJR114W, JHD2, ATP2, RPS5, YJR124C, ENT3, EFM3, STR2, MET5, IML1, YJR142W, PMT4, MGM101, RPS4A, YJR146W, HMS2, BAT2, AAD10, THI11, YJR157W, HXT16, COS5, YKL225W, PAU16,
URA1, YRA2, DOA1, TRP3, UBA1, ADD66, MNN4, PEX1, MIA40, MST1, SDS22, ACP1, PXA2, FAT3, ASH1, SPE1, LOT5, FAS1, PRS1, COY1, STE3, ZRT3, SNU114, EBP2, YKL169C,
KKQ8, SRP102, SDH1, YKL147C, MRP8, TGL1, CTK1, APL2, RMA1, MYO3, PGM1, YPK1, SSH4, SRP21, SBA1, PRR1, HAP4, SLD2, YKL107W, YKL106C-A, YPF1, UTP11, MTC2, CWP1, YJU2,
YJU3, MBR1, BUD2, YKL091C, MIF2, CYT2, SRX1, MDH1, RRP14, VMA5, DHR2, MUD2, STB6, OSI1, YNK1, MSN4, MPE1, NUP120, DEF1, ASK1, PRI2, PHD1, SPC42, NFU1, PTM1,
YKL030W, MAE1, PAN3, MAK11, SPT23, RAM2, ATP7, CCE1, LAC1, CAP1, DID4, PAP1, ECM9, YKR012C, PRY2, YPT52, YKR015C, ALY1, RQT4, DBP7, BCH2, SAP190, SET3, SPO14, YKR032W,
YKR033C, KAE1, UTH1, SHB17, PLN1, YKR047W, NAP1, TRK2, MRS4, YSR3, DYN1, GLG1, TIF1, BET3, MET1, YKR073C, TRZ1, NUP133, SRP40, RPL40B, MLP1, ESL2, PCK1, BAS1, SKG1,
SIR1, FLO10, GEX2, YLL067C, YLL066C, MMP1, GTT2, YLL059C, YLL056C, YLL054C, COF1, YBT1, RNP1, FPS1, SDH2, VPS13, UBI4, PRP19, GRC3, RIX7, RRT7, TPO1, ISA1, POM33, SPA2,
SOF1, PSR1, LMO1, MMM1, SFI1, NOC3, SSL1, SSK1, TEN1, LOT6, PML1, POM34, PSR2, IZH3, RSC58, SMF3, YLR036C, PAU23, STU2, RPS0B, MLO50, FCF2, IES3, NRS1, ERG3,
MNL2, SHM2, FRS1, RPL22A, PER33, SPC3, PET309, FYV7, RFU1, RPL10, YLR076C, EMP46, GAL2, SMC4, CSF1, ALT1, GEP5, IOC2, KIN2, HRT3, CHA4, ICT1, MIM2, SEN2, CCW12,
AVL9, CFT2, MSL5, SRN2, YLR122C, YLR126C, ACE2, TIS11, NHA1, YLR140W, DPH6, ACF2, SPE4, YLR149C-A, STM1, PCD1, YLR152C, ACS2, YLR156W, ASP3-2, SHH4, PUS5, SEC10, UPS2, IDP2,
CBF5, YLR177W, TFS1, VTA1, SWI6, TOS4, YLR184W, EMG1, MDL1, ATG26, NMT1, NOP56, YLR198C, YKE2, MSS51, HMX1, SEC13, CLB4, ATG38, CRR1, MSC3, CCC1, UTP13, YLR225C, ADY4,
ECM22, YLR232W, EST1, TOP3, FAR10, IRC20, RCK2, YEF3, SYM1, YLR255C, YLR257W, HSP60, LCB5, VPS63, YPT6, TMA7, SEC22, YCS4, YLR279W, YLR282C, ECI1, NNT1, YLR287C, RPS30A, GCD7,
YLR294C, YHC1, ECM38, EXG1, ACO1, IMH1, CDC25, MRPL15, BUD6, SFH1, TMA10, YLR334C, NUP2, VRP1, YLR339C, SPO77, YLR349W, TAL1, YLR358C, ADE13, DCR2, YLR363W-A, ARC18, ELO3, YLR374C,
PSY3, YLR379W, IKI3, REH1, RPS29A, STE23, CCW14, ART10, ATP10, VPS33, AFG2, DUS3, SFP1, GAG1, VIP1, CTR3, YLR415C, YLR416C, VPS36, URA4, TUS1, YLR428C, SEN1, ATG23, TSR2,
DIF1, LSM3, RPS1A, SIR3, GMC2, FPR4, HMG2, SST2, PDP3, GAB1, YLR465C, YML131W, ERO1, COX14, MSC1, RSC9, ERG13, YML122C, DAT1, CTK3, MDM1, TSL1, YML099W-A, VPS9, YML096W,
YML094C-A, RPM2, YML089C, ALO1, TUB1, YML084W, YML082W, TDA9, CPR3, WAR1, HMG1, FPR3, ITT1, ERV41, TEM1, MFT1, HUG1, SML1, CMP2, CYB2, SUR7, YML047W-A, YMD8, LFT1, AMD1,
NDC1, RCF1, RPS18B, RPS17A, APT1, PSP2, PPZ1, TAF11, TRM9, ERV25, RAD33, ERG6, TRM12, YML003W, VRL1, MVP1, ADI1, ANY1, CLU1, BUD22, FMS1, UBC7, CSI1, PEX12, YMR027W,
HOF1, ARP9, RCH1, MCM1, YMR052C-A, AAC1, SEN15, RNA14, ARG7, UBX4, NAT4, TVP18, ABF2, SDD2, RCO1, YMR075C-A, PDS5, SEC14, ISF1, VBA1, YTA12, YMR090W, NPL6, CTF13, SNO1,
YMR099C, LAF1, YPK2, PGM2, ILV2, MED11, FOL3, ASC1, SPC24, ASI1, YMR119W-A, NCW1, DLT1, ECM16, POM152, JLP2, REC114, GID8, RIM11, YMR141C, RPL13B, TIF34, LDO45, LDO16, YIM1,
YMR155W, MME1, YMR173W-A, PAI3, ECM5, CTL1, MRPS17, GYL1, RPL36A, YMR196W, VTI1, ERG2, INP1, PFK2, MGL2, CEF1, GAS3, TRS130, ESC1, FSH2, UBP8, MRPL44, ORA1, PEP5, BCH1,
YHM2, RPL20A, COA6, FAA4, HOR7, MLO1, GFD1, COX7, PET111, TIF11, TPS3, PRM15, ATR2, YKU70, ABZ2, TDA1, JNM1, YMR294W-A, GSR1, LCB1, PRC1, SCW10, NIP1, ELP6, YMR315W,
YMR316C-A, YMR316C-B, YMR317W, FET4, YRF1-6, YNL338W, AAD14, RPD3, PEX6, MDJ2, EGT2, PFA3, YNL324W, LEM3, YNL319W, HXT14, EMW1, RFA2, MRPS18, TOS6, MON2, YNL296W, RIM21, MSB3, PUS4,
RFC3, CUS2, YNL285W, MRPL10, POP3, HCH1, ERG24, PRM1, BOR1, GOR1, LYP1, YNL266W, IST1, ORC5, ATX1, DSL1, GIS2, TEX1, MRPL17, NRD1, RPA49, CRS1, VPS75, CWC25, SLA2,
NAR1, PDR16, ELA1, YNL228W, SQS1, POP1, MGS1, RAP1, IES2, MER1, RIO2, RTT106, SPS18, PSY2, GCR2, YNL198C, WHI3, YNL194C, MRPL19, YNL184C, YNL179C, MRPL22, TDA7, FMP41, SKO1,
YNL165W, KRE33, TOM22, TEP1, FAR11, NMA111, MRP35, TOM70, DMA2, YNL114C, RPC19, DBP2, CYB5, NOP15, YNL105W, AVT4, YNL095C, YNL092W, NST1, SWS2, MLF3, FKH2, RPL9B, SUN4, MTQ1,
GCD10, POR1, VAC7, COX5A, YNL040W, IDH1, HHT2, HHF2, HDA1, ARK1, YNL019C, PBI2, ASI3, MRP7, RLP7, DOM34, ATO2, RPC34, ATG3, LRO1, YNR014W, SMM1, ACC1, TIM23, RCF2,
YNR021W, MRPL50, MPP6, YNR025C, CPR8, EGO4, ZRG17, COQ2, AGA1, TRM112, POP2, PUL4, YNR065C, YNR066C, YNR068C, BSC5, MAN2, COS10, YOL166C, BDS1, YOL162W, PAU20, YOL160W, YOL159C-A, HXT11,
ZPS1, YOL150C, PEX11, CTR9, NOP8, CDC33, PFK27, YOL134C, HRT1, GAS4, YOL131W, ALR1, SMF1, RPL18A, MSN1, SKM1, MSB4, NDJ1, ITR2, PKH2, TRM10, MPD2, DUF1, MHF1, PHM7,
ATG34, IRA2, REX4, ATP19, MDM20, NUF2, INP54, MET22, PRS5, MAM3, GPM3, AIM39, GSH2, YOL036W, YOL035C, TSR4, TOS7, CMK2, IRC10, YOL013W-A, HTZ1, PLB3, COQ10, CSI2, TOP1,
RRP6, YSP3, DNL4, TSR3, SLG1, AUS1, RTS1, HSP10, DDL1, EXO1, AKR2, PEP12, CYC2, HIR2, CKB2, GLO4, WHI2, TOM6, RAT1, YOR050C, ETT1, YOR053W, VHS3, YOR055W, NOB1,
LPL1, SLD7, YNG1, MSA1, VAM10, YOR072W, SKI7, BUD21, OST3, TCB1, YVC1, TMA46, ARF3, RKI1, YOR097C, NUP1, RAS1, YOR102W, OST2, YOR105W, LEU9, INP53, YOR111W, CEX1, CIM1,
RTC5, RIO1, GCY1, YOR121C, PFY1, UBP2, RGA1, ORT1, YOR131C, EFT1, IRC14, SIA1, PNO1, SPP2, MRPL23, ATG40, PDR5, NFI1, SME1, ALE1, HEM15, GSP2, TUF1, MSB1, IES4,
SPR1, ULS1, SLK19, BFR1, YOR200W, YOR203W, GEP3, NOC2, MGM1, STE4, SPR2, AIM41, YOR218C, STE13, RCN2, HER1, MGE1, RPL33B, DFR1, SSP2, PUS7, ENV9, SRL1, CLP1, TUM1,
TMA16, SEC63, OSW1, RPT4, GPN2, YOR268C, FSF1, TPO4, YOR277C, YOR282W, SNF2, YOR292C, RPS10A, RRS1, YOR296W, TIM18, MUM3, YOR302W, CPA1, ISW2, DGK1, SPS4, COT1, FAA1, GNT1,
LDB19, PRO2, PDR10, SCD5, YOR333C, MRS2, KRE5, YOR342C, YOR343C, TYE7, YOR345C, REV1, PUT4, CIN1, MNE1, TFB6, MSC6, CIR2, RAD17, MRS6, NDD1, YOR376W, AMF1, FDH1, YOR392W,
ERR1, YRF1-7, YPL277C, SAM3, PLC1, DIM1, YPL264C, YPL261C, CLN2, YAH1, GYP5, GAL4, YPL247C, RBD2, YPL245W, SRP68, IQG1, HSP82, ALG5, GRE1, FLC1, PCL8, BMS1, YPL216W, CBP3,
THI6, PUS1, PGC1, TPK2, CSM4, ETL1, RPL7B, YPL197C, OXR1, RSA1, NAB3, GUP2, MF(ALPHA)1, YPL185W, RTC6, RTT10, CUP9, DAP1, ATG29, YPL162C, BEM4, CDC60, AIM44, TGS1, PPT2,
PXA1, NOP53, KES1, POC4, YPL142C, FRK1, UME1, ISU1, RPL5, SPO19, TAF14, HHO1, NAN1, KAP120, RNY1, TFB2, MEI5, VPS30, DBP1, MRP51, YPL114W, YPL113C, GDE1, ELP4, MSY1,
GLR1, RLM1, YPL088W, SEC16, BRO1, SEN54, GPI2, GCR1, UBP16, YPL071C, ARL3, DIG1, NOP4, SSN3, MRX11, YPL039W, SRL4, PHO85, SUV3, ERG10, SKS1, RMI1, MET12, RAD1, ULP1,
SWI1, MRPS16, RET3, RQC2, NCR1, LSP1, YPR003C, HAL1, ICL2, MRX21, DSS4, RLF2, CCL1, CSR2, HTS1, VMA13, TIP41, PUF2, THP3, TAH18, ATG11, YPR050C, MAK3, SEC8, YPR059C,
FCY1, YPR063C, YPR064W, ROX1, ISA2, SPE3, NOT5, YPR077C, TEF1, DIB1, SUA7, VPS69, YPR089W, ASR1, RDS3, SYT1, LEC1, TMH18, YPR099C, MRPL51, SNT309, PRE2, FHL1, COG4, RPN7,
GLD1, MRD1, PIS1, ALE2, CLB5, YPR123C, YLH47, SCD6, RPS23B, SPN1, YPR136C, LOA1, TAZ1, YPR142C, RRP15, NOC4, ASN1, NCE102, NCA2, ORC4, TIF3, MRP2, YPR170C, BSP1, VPS4,
SEC23, DPM1, SKI3, RPC82, QCR2, HPA2, OPT2, YPR195C, Q0010, Q0032, COX1, AI2, AI4, ATP6, BI4, VAR1, Q0142, Q0255, Q0297, ECM1, YAL056C-A, PEX22, FLC2, OAF1, AIM2,
SPC72, YAL045C, BOL1, PTA1, YAL042C-A, ERV46, RBG1, YAL034C-B, FUN19, MYO4, FRT2, PMT2, FUN30, LDS1, DEP1, SWC3, ERP2, YAL004W, VPS8, NUP60, RFA1, SEN34, KIN3, DFP1, YAR030C,
YAR069C, YAR070C, PHO11, YBL113C, YBL112C, YBL107W-A, MIX23, SRO77, PKC1, ECM21, ATP1, BNA4, BRN1, MRX3, RPL23A, BOI1, ALG3, YBL081W, ATG8, SSA3, AAR2, RPS8A, YBL071C, AST1, PRX1,
YBL062W, IAI11, PTH2, PTC3, YBL053W, SEC17, RRT1, EDE1, ECM13, URA7, POL12, STU1, RPL19B, LSM2, HAP3, RFT1, APN2, PEP1, FUS3, ACH1, YBL012C, ALK2, HIR1, UTP20, HTA2,
HTB2, COQ1, RCR1, UGA2, DSF2, FLR1, HHF1, IPP1, GRX7, MNN2, GAL10, FUR4, CHS3, SCO2, OLA1, YBR027C, YPK3, CDS1, RKM3, YBR032W, ATP3, FIG1, CST26, QDR3, TCM62,
FMP23, RPS11B, YBR053C, PRP6, ORC2, ECM2, TIP1, YBR071W, PFF1, RPG1, SEC18, TEC1, AAC3, IST2, RFC5, KHA1, ALY2, SCP160, NET1, ARG2, UTP18, MPM1, YHC3, BIT61, PEP8,
IRC8, MTR4, UBX6, SDH9, GYP6, MHP1, NSP1, ECM19, SDC25, YPR204W, YCL074W, YCL075W, YDR170W-A, YDR210C-C, YDR365W-B, YER160C, YER138C, YGR161C-D, YGR027W-B, YGR109W-B, YGR109W-A, YIL171W, YIL082W-A, YLR157C-A, YLR227W-A,
YLR410W-A, YMR045C, YNL284C-A, YNL284C-B, YOL103W-A, YOR142W-B, YPL060C-A, YPR137C-B, YPR137C-A, YPR158C-C, YBL005W-A, AAP1, YBL101W-B, YBR012W-B, YDR261C-D, YHR214C-B, YJR029W, YMR046C, YMR051C, YIL082W, YKR035C, YLR434C

Microarray analysis - WT vs TF Deletion (indirect evidence; Salin 2008, PMID 18627600). Strain BY4742. Condition: Grown in YPD medium at 30 ºC to and A600 of 0.5. Sodium selenite (1 mM) treatment for 40 min. Transcription factor gene deletion. Genes positively regulated (2820):
PAU8, TDA8, FLO9, YBR089W, NHP6B, YBR096W, VPS15, MMS4, YBR099C, FES1, EXO84, SIF2, VID24, SND3, CMD1, ALG1, YSA1, YBR113W, TKL2, MRPL36, YBR124W, PTC4, TPS1, VMA2, ATG14,
SHE3, CCZ1, AGP2, HSL7, YBR137W, ATG42, IRA1, ADH5, YSW1, ARA1, TBS1, APD1, IFA38, CDC28, ARL1, UBS1, TYR1, PEX32, SSE2, UMP1, YBR174C, SWD3, YBR178W, FZO1, DTR1,
SMP1, YPC1, YBR184W, MBA1, PCH2, RPS9B, RPL21A, YBR191W-A, MED8, AIM4, MSI1, TAF5, KTR4, BEM1, DER1, COS111, LDH1, FTH1, ERV15, AME1, NGR1, HPC2, YBP1, ATG12, PYC2,
PDB1, PCS60, TDP1, YBR225W, YBR226C, MCX1, ROT2, OM14, YBR232C, DAD3, VHC1, ABD1, PRP5, THI2, VVS1, YBR242W, ALG7, ISW1, HIS7, ARO4, SPO23, MRPS5, DUT1, TRS20, RIB5,
POP4, SHG1, YBR259W, SLM6, MRPL37, SDH8, HSM3, UBX7, CHK1, PPS1, YBR277C, SAF1, SSH1, YBR284W, HAB1, YBR287W, SNF5, BSD2, CTP1, SUL1, PCA1, PHO89, MAL33, MAL32, YBR300C,
PAU24, COS2, VBA3, HMLALPHA2, HMLALPHA1, YCL065W, MIC10, PRD1, PBN1, SPS22, POF1, EMC1, YCL046W, MGR1, PDI1, YCL041C, YCL042W, GLK1, GID7, SRO9, GFD2, GRX1, LSB5, MXR2, STE50,
RRP7, HIS4, FUS1, FRM2, YCL021W-A, DCC1, ILV6, STP22, PGS1, YCL001W-A, YCL001W-B, YCP4, CIT2, DFP3, SAT4, ADY2, ADP1, PGK1, CTO1, CWH43, HTL1, HSP30, YCR023C, SLM5, PMP1,
YCR025C, RHB1, SYP1, RPS14A, TAF2, ARE1, RSC6, YCR064C, BUD31, SED4, ATG15, SSK22, ERS1, FUB1, PTC6, SRB8, AHC2, CSM1, KIN82, EMA35, YCR101C, YCR102C, AAD3, COS7, YDL247W-A,
HXT15, THI13, YDL241W, AIM6, PHO13, YPD1, GYP7, MFG1, PTP1, WHI4, HBT1, FMP45, RRI1, YDL211C, GLE1, YCX1, HEM3, RTN2, YDL199C, GGC1, ASF2, SNF3, UFD2, PPH22, YDL185C-A,
VMA1, RPL41A, MRX19, AIT1, AIR2, DLD1, YDL172C, UGA3, SFA1, FAP7, CDC36, CDC9, YDL159W-A, STE7, RPN5, LDB17, COP1, BPL1, RPO21, SCM3, RGT2, ARF2, PPH21, STF1, CDC48,
HNT1, YDL124W, SNA4, HEM25, YDL118W, CYK3, IWR1, ATG20, TMA17, YDL109C, KIN28, QRI7, DUN1, GET3, BUG1, RPN6, UBX3, RAM1, MRK1, MDH3, VAM6, RXT3, BRE1, YET3, CBS1,
YDL068W, IDP1, RAD59, USO1, YDL050C, KNH1, SIT4, NPC2, MRP10, MTF2, PRP11, YDL041W, GPR1, ARP2, MRX9, YDL026W, YDL023C, GPM2, RPN4, OSH2, CDC7, YDL012C, YDL011C, APC11, RPT2,
PTC1, MED2, NHP10, NTH1, SOK1, SNQ2, PSF1, RAD61, YDR015C, DAD1, FAL1, LYS14, YDR034C-A, CPP3, ARO3, ENA5, RSM10, NRG1, HEM13, BAP3, TPI1, DET1, DBF4, CDC34, UBC5,
YDR061W, LCB2, AIM7, RRG1, DOS2, DOA4, IPT1, TPS2, SED1, SHU2, PET100, VPS41, RRP8, UBC13, DNF2, YDR094W, MSH6, GRX3, BMH2, ARP10, TRS85, YDR112W, PDS1, YDR114C, MRX14,
MRPL1, TMA64, DPB4, YDR124W, SWF1, MRX16, YDR133C, CCW22, RGP1, HPR1, DOP1, TAF12, EKI1, YDR154C, HOM2, SAC3, SEC5, STB3, ARG82, RSM24, CDC1, CCT6, YDR193W, MSS116, REF2,
CAB5, RKM2, YDR199W, RAV2, COQ4, MSC2, EBS1, MSS4, TCP1, AHA1, ADR1, RAD9, MFB1, YDR222W, SIR4, PCF11, COX20, PRP42, FMN1, MRPL7, SNU56, BUD26, AMD2, PEX5, MNN10,
TRS23, VHS1, YDR248C, PAM1, CTA1, RKM4, YAP6, DIN7, AKR1, PEX10, CIA1, MSW1, CCC2, GLO2, YDR274C, TLD1, PMP3, RNH202, RRP45, MRX10, DPP1, ZIP1, MGP12, SSD1, HDA2,
MHR1, RSC3, HNT2, TFB1, RAD34, MCM21, MRPL35, TIM11, SKP1, UBX5, GPI8, IRC3, SWR1, MSN5, MRX8, MRPS28, YDR341C, HXT7, HXT6, HXT3, TRR1, TRP4, YDR355C, CNL1, GGA1,
SEM1, CDC40, MOR1, YPR1, XRS2, CTS2, VPS74, FRQ1, PHO92, BCS1, ARH1, LSM6, SDH6, ARO10, COI1, EFT2, CIN10, SAC7, UBA2, IAT4, SPT3, SHE9, RPT3, YDR396W, URH1,
YDR401W, DIT1, MRP20, PDR15, TRS120, DFM1, RAD30, HKR1, ARO80, CAD1, DYN2, RPN9, BNA7, CYM1, YDR433W, PPM1, THI74, ADA2, PPN1, TSA2, PFA5, TFB3, MFA1, MRPL28, PKH3,
TLG1, RPL27B, TRS31, JIP4, PEX29, DIG2, PHO8, VPS52, MZM1, RSM28, VPS3, SEC20, LPP1, SPG3, PSP1, GNP1, YDR509W, SDH7, SLF1, EMI2, YDR521W, SPS1, SNA2, YDR526C, APA2,
KRE28, YDR535C, IRC4, YDR541C, PAU10, YEL077C, YEL075W-A, YEL074W, YEL073C, RMD6, DLD3, YEL067C, SIT1, AVT2, NPR2, PRB1, HAT2, RPL12A, AFG1, VMA8, RML2, PAU2, FRD1, GLY1, YEF1,
CYC7, UTR4, RAD23, UTR5, MTC7, SPF1, ECM10, BUD16, YEL028W, GEA2, URA3, TIM9, EAF5, NPP2, UBC8, GLC3, GCN4, MIT1, VAB2, YEA4, WBP1, MNN1, PMI40, TMA20, SEC3,
NTF2, YER010C, FAA2, BIM1, ISC1, GPA2, RPN3, SRB4, CHO1, GAL83, YPT31, FIR1, ZRG8, EDC2, PHM8, HVG1, GLN3, YEN1, ACA1, CAJ1, ISD11, RSM18, HOM3, PIC2, HIS1,
PET117, GPP2, THO1, ICL1, RRT13, RGI1, VTC1, YOS1, AIM9, GET2, LDM1, AIM10, AIM11, PUP3, SHC1, YER097W, UBC6, AST2, SSA4, NUP157, MAM1, GLE2, LSM4, SPR6, SLX8,
SHO1, AVT6, YER119C-A, SCS2, GLO3, RSP5, GDI1, YER138W-A, RTR1, COX15, MAG1, DDI1, UBP3, YER152C, PET122, YER158C, BUR6, RAD4, GCG1, BCK2, ADK2, BRR2, GRX4, TMT1, BMH1,
DMC1, YER181C, FMP10, TOG1, PUG1, YER187W, YER188W, YER189W, YFL068W, YFL067W, YFL066C, YFL065C, COS4, DDI3, SNZ3, AAD16, AGP3, AQY3, DAK2, YFL051C, ALR2, SWP82, EMP47, FMP32, OTU1,
LAM5, FET5, RPL22B, HAC1, AGX1, CAF16, GYP8, EPL1, GAT1, PAU5, GNA1, MDJ1, HSP12, YFL012W-A, IES1, YFL012W, HXT10, AUA1, WWM1, CDC4, BLM10, SEC4, SPB4, NIC96, YPI1,
RPN11, YFR006W, YFH7, FAR7, UBP6, YFR012W-A, CMK1, YFR018C, ROG3, HIS2, ULI1, ECO1, MET10, RRT5, PHO4, YFR035C, OSW7, ERJ5, IRC6, DUG1, MRX20, RMD8, PRE4, RET2, RPN12,
HXK1, YFR054C, IRC7, YFR057W, YGL262W, YGL260W, VEL1, MNT2, FZF1, RTG2, RMR1, ZIP2, PDE1, BRR6, TAD1, DOC1, YGL239C, CSE1, HAP2, SEC15, TAN1, EMC4, SAP4, SHE10, VID30,
MTC3, SDT1, COG1, EDC1, NIF3, YGL218W, YGL217C, CLG1, YGL214W, SKI8, YPT32, SIP2, POX1, KEX1, ARO8, MCM6, EMP24, YGL199C, YIP4, MDS3, DSD1, HOS2, IME4, CDC55, RPS26A,
COX4, TPN1, YGL185C, ATG1, MPT5, YGL177W, BUD13, SPO74, HUR1, PMR1, CUP2, YRB30, RAD54, AIM14, ARI1, AMS1, CDC43, LYS5, PEX14, YGL152C, NUT1, INO80, ARO2, RPL9A, TIP20,
HUL5, YGL138C, PCL10, ITC1, YGL132W, CEG1, RSM23, CWC23, MET13, MON1, GPG1, COQ8, YGL118C, SNF4, YGL114W, TAF6, RMD9, USE1, TOS8, VPS45, LIF1, YGL088W, MAD1, SCY1, MIY3,
YGL081W, MPC1, MPS2, YGL074C, AFT1, YGL069C, MNP1, SGF73, ALG2, PYC1, PKP2, GEP7, ERV14, YGL052W, MST27, TYW3, RIM8, RNA15, HEM2, OCH1, PNC1, VIR1, HOP2, TRP5, PIB2,
STT3, ALK1, CKB1, ATE1, PDR1, ERG4, SCL1, MPO1, PMC1, COG7, RPN14, ERP6, ERG26, TFG2, PRP18, ECT1, STF2, SEC9, YGR011W, MCY1, EAT1, DPC29, YGR022C, MTL1, YGR026W,
RPS25A, MSP1, ERV1, GSC2, TIM21, CAX4, ACB1, ORM1, YGR039W, MTE1, NQM1, RME1, YGR045C, YGR050C, FMP48, MCO32, LST7, SPR3, SPT4, VHT1, GID10, PEX8, TOM20, GCD2, MRP13,
PIL1, PDC6, CTT1, NNF2, ASK10, PCP1, SRB5, VMA21, VOA1, CLD1, YGR111W, SHY1, SPT6, YGR117C, COG2, YGR122W, YGR122C-A, VSB1, YGR126W, YGR127W, SYF2, YGR130C, FHN1, PHB1, PEX4,
CAF130, LSB1, VPS62, BTN2, SKN1, THI4, NAT2, GPC1, GTO1, PTI1, RTS3, GTR2, MRPS35, CLC1, PEX35, PSD2, YIP1, RBG2, CBP4, YGR176W, OKP1, RNR4, TIM13, YGR182C, TFG1,
YGR190C, TDH3, XKS1, PMT6, YGR201C, PCT1, YCH1, MVB12, CIR1, TRX2, RTA1, RSM27, GPI1, CCH1, CRM1, MRPL9, TOS2, YGR228W, SMI1, BNS1, YGR237C, YAP1802, MPC3, LSC2, BRF1,
CPD1, SOL4, RIE1, GCN5, PUP2, GND2, RAD2, APL6, SAY1, YGR266W, FOL2, HUA1, YTA7, SLH1, RTT102, RNH70, CAB4, CWC22, SCW4, BGL2, ERV29, MAL13, MAL11, MAL12, COS6,
YRF1-3, YHL049C, COS8, ARN2, PXP3, DFP4, ECM34, ARN1, YHL037C, MUP3, VMR1, SBP1, GOS1, ECM29, WSC4, RIM101, RIM4, AIM17, ETP1, YAP3, YHL008C, SHU1, OSH7, NEM1, GPA1,
TIM10, SOD2, VPS29, SPO13, YSC84, YSC83, ARG4, ECM12, MAS2, THR1, DAP2, YHI9, SLT2, YHR033W, NEL1, NCP1, DOG2, DOG1, YHK8, SMF2, CPR2, PAN5, PCL5, PTC7, YHR078W,
SAE3, LRP1, KSP1, STE12, RTC3, YNG2, MSR1, AHT1, YHR095W, HXT5, BIG1, KIC1, TRR2, GGA2, CTM1, ERP5, UBA4, YHR112C, TOM71, ORC6, CIA2, NDT80, YHS7, ECM14, IGO2,
ARO9, YHR138C, SPS100, YHR140W, CHS7, PEX28, LAM1, REC104, KEL1, TDA11, MPC2, PRP8, CDC23, THP2, MTG2, ATG7, SPC97, CTR2, ROF1, STB5, OYE2, YHR180W, GND1, SSP1, PTH1,
ERG9, LNP1, UTP9, AIM18, AIM46, MNL1, CRG1, YHR210C, FLO5, YHR212C, YHR213W, YHR214W-A, YHR217C, YHR218W, YHR219W, YIL177C, PAU14, YIL175W, VTH1, IMA3, CSS1, SDL1, SOA1, COA1, GUT2,
RRD1, VPR1, ATG32, SSL2, CCT2, AXL2, REV7, OM45, VHS2, TAO3, KGD1, AYR1, POG1, QDR1, PRM5, HIS5, NUP159, COX5B, YIL108W, PFK26, MOB1, SHQ1, YIL102C, XBP1, YIL100W,
